MNXR136086: Octaprenyl-hydroxybenzoate decarboxylase

Reaction: CO2 + 2-Octaprenylphenol (5 repeating units) = 3-Octaprenyl-4-hydroxybenzoate (5 repeating units)
Not balanced or not checked.
Compounds:
- CO2 (MNXM13; chebi:16526), CO2, charge 0, SMILES O=C=O
- 2-Octaprenylphenol (5 repeating units) (MNXM6755; biggM:2oph_5)
- 3-Octaprenyl-4-hydroxybenzoate (5 repeating units) (MNXM8120; seedM:cpd15208)

The same reaction in each source database:
- ModelSEED rxn09569 (Octaprenyl-hydroxybenzoate decarboxylase; OPHBDC6): H+ + 3-Octaprenyl-4-hydroxybenzoate (5 repeating units) = CO2 + 2-Octaprenylphenol (5 repeating units)
